TTLL3: innate immunity interactions
Curated in InnateDB. Organism: Homo sapiens.

- EGR1 interacts with TTLL3 (physical association; TTLL3 dna). chromatin immunoprecipitation assay, prostate cancer cell line, PMID 19032775